Pathway figure: Spore wall assembly pathway of S
Paper: MAP Kinase Pathways in the Yeast Saccharomyces cerevisiae. Michael C. Gustin, et al. Microbiol Mol Biol Rev. 1998 Dec;62(4):1264-1300. PMC98946, F8
Candidate Homo sapiens genes, from OCR of the figure and alias matching: MAPK3, MAPK8, MAPK11, MAPK9, MAPK13, MAPK12, MAPK10, MAPK14, MAPK1, MAP2K1, MAP2K2, MAP3K1, PPP4R3A

Caption: Spore wall assembly pathway of S. cerevisiae. Whether signaling in the pathway is modulated solely by expression of pathway proteins or whether an upstream activating physiological stimulus exists has not yet been determined. A MEKK and MEK for this pathway have not been identified, and so it remains an open question whether this is a typical three-kinase MAPK cascade.
